Thermodynamics of the reactions of tannase (EC 3.1.1.20), NIST TECRDB

3,4,5-trihydroxybenzoic acid propyl ester(aq) + H2O(l) = 3,4,5-trihydroxybenzoate(aq) + propan-1-ol(aq)
  Tewari Y.B.; Schantz M.M.; Rekharsky M.V.; Goldberg R.N.; J. Chem. Thermodyn.; 28 171 (1996). Method: HPLC. Buffer: phosphate and Mes.
  - ΔH -8.33 kJ/mol, T 298.15 K, pH 5.61
  - ΔH -19.8 kJ/mol, T 298.15 K, pH 6.18